MNXR173717: R09474

Reaction: a wax ester = Long-chain acyl-CoA
Not balanced or not checked.
EC numbers: 2.3.1.20 (diacylglycerol O-acyltransferase)

The same reaction in each source database:
- ModelSEED rxn16316 (R09474): Long-chain acyl-CoA = Wax ester
